Protein: MAPKAP1 (MAPK associated protein 1)
Species: Homo sapiens
Database: PhosphoSitePlus regulatory sites
Protein type: Adaptor/scaffold
UniProt: Q9BPZ7

Modified sites with a known effect (6):
- T86 phosphorylation: GIRRRSNtAQRLERL | domain SIN1 | function: activity, induced | PMID 26235620
- S128 phosphorylation: KSLFEKKsLKEKPPI | domain SIN1 | function: intracellular localization | process: signaling pathway regulation | PMID 30837283
- S186 phosphorylation: VYLPLHSsQDRLLPM | domain CRIM | function: molecular association, regulation; phosphorylation | process: apoptosis, inhibited | protein binding: ECT2 (induced) | note: induces AKT phosphorylation | PMID 34982576
- S260 phosphorylation: PIHKFGFsTLALVEK | domain CRIM | function: protein stabilization | process: cell growth, induced | note: high abundance of mTORC2 | PMID 23928304
- S343 phosphorylation: DLDSTLEsQSAWEFC | function: molecular association, regulation; phosphorylation | process: apoptosis, inhibited | protein binding: ECT2 (induced) | note: induces AKT phosphorylation | PMID 34982576
- S367 phosphorylation: DGVFEEDsQIDIATV | function: molecular association, regulation; phosphorylation | process: apoptosis, inhibited | protein binding: ECT2 (induced) | note: induces AKT phosphorylation | PMID 34982576
